Organism: Eremothecium gossypii (strain ATCC 10895 / CBS 109.51 / FGSC 9923 / NRRL Y-1056) (Yeast) (Ashbya gossypii)

Sub-pathway: D-ribose 5-phosphate from D-ribulose 5-phosphate (non-oxidative stage)
Step 1 of 1: Ribose-5-phosphate isomerase, gene RKI1 (ACL077C), UniProt Q75CJ6, EC 5.3.1.6
  aldehydo-D-ribose 5-phosphate = D-ribulose 5-phosphate [RHEA:14657]
  Location: Cytoplasm

Sub-pathway: D-xylulose 5-phosphate from D-ribulose 5-phosphate (non-oxidative stage)
Step 1 of 1: Ribulose-phosphate 3-epimerase, gene RPE1 (AFL208C), UniProt Q755M2, EC 5.1.3.1
  D-ribulose 5-phosphate = D-xylulose 5-phosphate [RHEA:13677]
  Cofactors: Co(2+), Fe(2+), Mn(2+), Zn(2+)

Pathway: pentose phosphate pathway (carbohydrate degradation) in Eremothecium gossypii (strain ATCC 10895 / CBS 109.51 / FGSC 9923 / NRRL Y-1056) (Yeast) (Ashbya gossypii).
